Regulon: SacY regulon
Species: Bacillus subtilis 168
Database: DBTBS 4.1
Description: SacY binds to the ribonucleic antiterminator (RAT) sequence
Regulator gene: transcriptional antiterminator
Factor type: BglG/SacY family of transcriptional antiterminators
Consensus sequence: GGNTTGTTACTGNNNAAGCAGGCAAGACC
Positions: relative to the transcription start

Activated targets (8):
Operon sacB-yveBA
  - sacB, levansucrase; levanase (moonlighting): SigA promoter, site TCGCGCGGGTTTGTTACTGATAAAGCAGGCAAGACCTAAAATG at +54:+96, Lepesant JA, et al. (1976): Microbiology-1976, edited by David Schlessinger; pages 58-69: DB, levansucrase activity; Steinmetz M, et al. (1985): DP RG, levansucrase activity; Aymerich S, et al. (1986): RG DB; Shimotsu H & Henner DJ (1986): DB RG SDM; Steinmetz M & Aymerich S (1986): DP SDM, levansucrase activity; Klier A et al. (1987): DB DP RG; Aymerich S & Steinmetz M (1987): DB, promoter mutations, levansucrase activity; Zukowski M, et al. (1988): Genetics and biotechnology of Bacilli, vol.2 p.17-22: DB DP RG; Aymerich S & Steinmetz M (1992): SDM RG
  - yveB
  - yveA
Operon sacPA-ywdA
  - sacP, phosphotransferase system (PTS) sucrose-specific enzyme IIBC component: SigA promoter, site ATAAGCGGGATTGTGACTGGTAAAGCAGGCAAGACCTAAAATT at +21:+63, Lepesant JA, et al. (1976): Microbiology-1976, edited by David Schlessinger; pages 58-69: DB, sucrase activity; Arnaud M, et al. (1996): GS, in-vitro transcription
  - sacA, sucrose-6-phosphate hydrolase
  - ywdA, hypothetical protein
Operon sacXY
  - sacX, negative regulator of SacY: SigA promoter, site TATGGCGGGATTGTGACTGGGCAGGCAGGCAAGACCCAATGAT at +19:+61, Tortosa P, et al. (1995): RG SDM DP
  - sacY, transcriptional antiterminator
